# Post-mRNA release spliceosomal complex
Organism: Saccharomyces cerevisiae S288C
Complex Portal accession: CPX-1886
Also called: NTR complex; NTC-related complex

Catalyzes disassembly of the spliceosome in an ATP-dependent manner, separating U2, U5, U6, NTC (NineTeen Complex, CPX-1885), and lariat-intron.

Gene Ontology: generation of catalytic spliceosome for first transesterification step (GO:0000349); spliceosomal complex disassembly (GO:0000390); U2-type post-mRNA release spliceosomal complex (GO:0071008); ATP-dependent RNA helicase activity (GO:0004004)

Components:
NTR2 (Pre-mRNA-splicing factor NTR2, UniProt P36118)
PRP43 (Pre-mRNA-splicing factor ATP-dependent RNA helicase PRP43, UniProt P53131)
SPP382 (Pre-mRNA-splicing factor SPP382, UniProt Q06411)

Evidence: biological system reconstruction evidence based on inference from background scientific knowledge used in manual assertion (ECO:0005547)